Usp45 (MGI:MGI:101850)
Organism: Mus musculus
Type: Gene Ontology causal activity model

Annotated activities:
- Usp45 acts causally upstream of or within protein deubiquitination [sequence orthology: PMID 25538220]
- Usp45 acts causally upstream of or within DNA repair [sequence orthology: PMID 25538220]
- Usp45 has protein binding; input Ercc1 [physical interaction: PMID 25538220]
Other statements:
- Usp45 (located in cytoplasm) [sequence orthology: PMID 25538220]
- Usp45 (located in nucleus) [sequence orthology: PMID 25538220]